L-prolyl-[peptidyl-carrier protein] dehydrogenase
EC 1.3.8.14
Class: Oxidoreductases > Acting on the CH-CH group of donors > With a flavin as acceptor
Systematic name: L-prolyl-[peptidyl-carrier protein]:electron-transfer flavoprotein oxidoreductase
Also called: pigA (gene name); bmp3 (gene name); pltE (gene name); redW (gene name); (L-prolyl)-[peptidyl-carrier protein]:electron-transfer flavoprotein oxidoreductase

Reaction:
L-prolyl-[peptidyl-carrier protein] + 2 electron-transfer flavoprotein = 1H-pyrrole-2-carbonyl-[peptidyl-carrier protein] + 2 reduced electron-transfer flavoprotein

Reactions in KEGG:
L-Prolyl-[pcp] + 2 Electron-transferring flavoprotein <=> Pyrrole-2-carbonyl-[pcp] + 2 Reduced electron-transferring flavoprotein (R06747)

Substrates:
L-prolyl-[peptidyl-carrier protein]; electron-transfer flavoprotein

Products:
1H-pyrrole-2-carbonyl-[peptidyl-carrier protein]; reduced electron-transfer flavoprotein

Pathways:
Prodigiosin biosynthesis (map00333)
Novobiocin biosynthesis (map00401)
Metabolic pathways (map01100)
Biosynthesis of secondary metabolites (map01110)

Comment:
Contains FAD. The enzyme participates in the biosynthesis of several pyrrole-containing compounds, such as undecylprodigiosin, prodigiosin, pyoluteorin, and coumermycin A1. It is believed to catalyse the formation of a Delta2-pyrrolin-2-carbonyl-[peptidyl-carrier protein] intermediate, followed by a two-electron oxidation to 1H-pyrrol-2-carbonyl-[peptidyl-carrier protein].

Orthologs:
L-prolyl-[peptidyl-carrier protein] dehydrogenase (cloN3, couN3, K12721)
L-prolyl-PCP dehydrogenase (pigA, redW, K21782)

History:
EC 1.3.8.14 created 2017

References:
Thomas MG et al. Conversion of L-proline to pyrrolyl-2-carboxyl-S-PCP during undecylprodigiosin and pyoluteorin biosynthesis. Chem Biol 9:171-84 (2002) PMID:11880032
Harris AK et al. The Serratia gene cluster encoding biosynthesis of the red antibiotic, prodigiosin, shows species- and strain-dependent genome context variation. Microbiology 150:3547-60 (2004) PMID:15528645
